# 6-phosphofructo-2-kinase/fructose-2,6-biphosphatase 4 complex
Organism: Rattus norvegicus
Complex Portal accession: CPX-2045
Also called: PFK-2:FDPase-2; 6PF-2-K:Fru-2,6-P2ASE testis isozyme; PF2K-Pase4 complex
Assembly: Homodimer

Catalyzes the synthesis and degradation of fructose 2,6-bisphosphate, therefore required for both glycolysis and gluconeogenesis. Regulated in the long term at the transcriptional level but the acute response may be controlled by phosphorylation (By similarity).

Gene Ontology: 6-phosphofructo-2-kinase activity (GO:0003873); glycolysis (GO:0006096); gluconeogenesis (GO:0006094); 6-phosphofructo-2-kinase/fructose-2,6-biphosphatase 1 complex (GO:0043540); fructose-2,6-bisphosphate 2-phosphatase activity (GO:0004331); fructose 2,6-bisphosphate metabolic process (GO:0006003)

Components:
1. Pfkfb4 (6-phosphofructo-2-kinase/fructose-2,6-bisphosphatase 4, UniProt P25114), 2 copies

EC: 2.7.1.105, 3.1.3.46
Rhea reactions: RHEA:15653, RHEA:17289
PDB structures: 1BIF
Evidence: physical interaction evidence used in manual assertion (ECO:0000353); intact:EBI-728143
References: PMID 15581487